One subsystem of Taffi2014 - Extension of metabolic reconstruction of Pseudomonas putida KT2440 with aerobic pathway of PCBs degradation (BioModels MODEL1407250000), a genome-scale metabolic model of Pseudomonas putida: 20 reactions and 24 genes.

- D-Erythrose 4-phosphate + H2O + Phosphoenolpyruvate -> 2-Dehydro-3-deoxy-D-arabino-heptonate 7-phosphate + Phosphate in the cytoplasm. 3-deoxy-D-arabino-heptulosonate 7-phosphate synthetase (EC 4.1.2.15), encoded by (PP_3080) or (PP_2324). PMID 6127340.
- 2-Dehydro-3-deoxy-D-arabino-heptonate 7-phosphate -> 3-Dehydroquinate + Phosphate in the cytoplasm. 3-dehydroquinate synthase (EC 4.2.3.4), encoded by PP_5078. PMID 7913902.
- 3-Dehydroquinate <-> 3-Dehydroshikimate + H2O in the cytoplasm. 3-dehydroquinate dehydratase (EC 4.2.1.10), encoded by (PP_0560) or (PP_2407) or (PP_3003). PMID 12534466.
- 3-Dehydroshikimate + H+ + NADPH <-> NADP+ + Shikimate in the cytoplasm. shikimate dehydrogenase (EC 1.1.1.25), encoded by (PP_3002) or (PP_0074). PMID 7913902.
- ATP + Shikimate -> ADP + H+ + Shikimate 5-phosphate in the cytoplasm. shikimate kinase (EC 2.7.1.71), encoded by PP_5079. PMID 12534463.
- Phosphoenolpyruvate + Shikimate 5-phosphate <-> 5-O-(1-Carboxyvinyl)-3-phosphoshikimate + Phosphate in the cytoplasm. 3-phosphoshikimate 1-carboxyvinyltransferase (EC 2.5.1.19), encoded by PP_1770. PMID 7913902, 12534463.
- 5-O-(1-Carboxyvinyl)-3-phosphoshikimate -> chorismate + Phosphate in the cytoplasm. chorismate synthase (EC 4.2.3.5), encoded by PP_1830. PMID 7913902, 12534463.
- chorismate + L-Glutamine -> Anthranilate + L-Glutamate + H+ + Pyruvate in the cytoplasm. anthranilate synthase (EC 4.1.3.27), encoded by PP_0420 and PP_0417. PMID 2105306.
- Anthranilate + 5-Phospho-alpha-D-ribose 1-diphosphate -> Diphosphate + N-(5-Phospho-D-ribosyl)anthranilate in the cytoplasm. anthranilate phosphoribosyltransferase (EC 2.4.2.18), encoded by PP_0421. PMID 2105306.
- N-(5-Phospho-D-ribosyl)anthranilate <-> 1-(2-Carboxyphenylamino)-1-deoxy-D-ribulose 5-phosphate in the cytoplasm. phosphoribosylanthranilate isomerase (EC 5.3.1.24), encoded by PP_1995. PMID 2105306.
- 1-(2-Carboxyphenylamino)-1-deoxy-D-ribulose 5-phosphate + H+ -> C'-(3-Indolyl)-glycerol 3-phosphate + CO2 + H2O in the cytoplasm. indole-3-glycerol-phosphate synthase (EC 4.1.1.48), encoded by PP_0422. PMID 2105306.
- C'-(3-Indolyl)-glycerol 3-phosphate + L-Serine <-> Glyceraldehyde 3-phosphate + H2O + L-Tryptophan in the cytoplasm. tryptophan synthase (indoleglycerol phosphate) (EC 4.2.1.20), encoded by (PP_0083) and (PP_0082). PMID 2503057.
- C'-(3-Indolyl)-glycerol 3-phosphate <-> Glyceraldehyde 3-phosphate + Indole in the cytoplasm. tryptophan synthase (indoleglycerol phosphate) (EC 4.2.1.20), encoded by PP_0082. PMID 2503057.
- Indole + L-Serine -> H2O + L-Tryptophan in the cytoplasm. tryptophan synthase (indole) (EC 4.2.1.20), encoded by PP_0083. PMID 2503057.
- 2-Oxoglutarate + L-Phenylalanine <-> L-Glutamate + Phenylpyruvate in the cytoplasm. phenylalanine transaminase (EC 2.6.1.58), encoded by (PP_1972) or (PP_3590).
- chorismate -> Prephenate in the cytoplasm. chorismate mutase (EC 5.4.99.5), encoded by PP_1769. PMID 1919506.
- NAD+ + Prephenate -> 3-(4-Hydroxyphenyl)pyruvate + CO2 + NADH in the cytoplasm. prephenate dehydrogenase (EC 1.3.1.12), encoded by PP_1770. PMID 1919506.
- H+ + Prephenate -> CO2 + H2O + Phenylpyruvate in the cytoplasm. prephenate dehydratase (EC 4.2.1.51), encoded by PP_1769. PMID 1919506.
- ATP + L-Phenylalanine + tRNA(Phe) -> AMP + L-Phenylalanyl-tRNA(Phe) + Diphosphate in the cytoplasm. Phenylalanyl-tRNA synthetase (EC 6.1.1.20), encoded by PP_2469 and PP_2470. PMID 12534463.
- ATP + tRNA(Tyr) + L-Tyrosine -> AMP + Diphosphate + L-Tyrosyl-tRNA(Tyr) in the cytoplasm. tyrosyl-tRNA synthetase (EC 6.1.1.1), encoded by PP_0436. PMID 12534463.

Genes: PP_0421, PP_0420, PP_0417, PP_1769, PP_1830, PP_3080, PP_2324, PP_0560, PP_2407, PP_3003, PP_5078, PP_0422, PP_1972, PP_3590, PP_2469, PP_2470, PP_1770, PP_1995, PP_3002, PP_0074, PP_5079, PP_0083, PP_0082, PP_0436

Subsystem: Phenylalanine Tyrosine Tryptophan Biosynthesis